Caption: Model of anthocyanin and proanthocyanin pathway regulation by the MYB-BHLH-WD40-WRKY complex. Either the MYB110 or the MYBC1 is the driver of the complex, but not both at the same time. Big white arrows indicate the activation of the MBW-W complex on the biosynthetic genes. Black arrows indicate the impact of the biosynthetic genes on the pathways. Solid line indicates MBW complex partnership and dash line indicates possible interaction with the MBW complex by WRKY44.
Paper: The proanthocyanin-related transcription factors MYBC1 and WRKY44 regulate branch points in the kiwifruit anthocyanin pathway. Yongyan Peng, et al. Sci Rep. 2020;10:14161. PMC7447792, F10
Pathway figure: Anthocyanin and proanthocyanin pathway regulation by the MYB-BHLH-WD40-WRKY complex
